Pathway figure: Differential expression of unigenes involved in glycolysis in E8 and E24 compared to C samples of Hevea brasiliensis
Paper: Molecular mechanism of ethylene stimulation of latex yield in rubber tree (Hevea brasiliensis) revealed by de novo sequencing and transcriptome analysis. Jin-Ping Liu, et al. BMC Genomics. 2016;17:257. PMC4806457, F4

Caption: Differential expression of unigenes involved in glycolysis in E8 and E24 compared to C samples of Hevea brasiliensis. Glycolysis comprises 10 step reactions. In step 1, the enzyme hexokinase (HK) phosphorylates glucose by transferring a phosphate group from ATP to glucose forming glucose 6-phosphate. In step 2, glucose 6-phosphate is converted to its isomer fructose 6-phosphate by phosphoglucoisomerase (PGI). In step 3, the enzyme phosphofructokinase (PFK) catalyzes the conversion of fructose 6-phosphate into fructose 1,6-bisphosphate using another ATP to transfer a phosphate group to fructose 6-phosphate. In step 4, Fructose 1,6-bisphosphate aldolase (FBA) splits fructose 1,6-bisphosphate into dihydroxyacetone phosphate (DHAP, also glycerone phosphate) and glyceraldehyde 3-phosphate (G3P). In step 5, triose-phosphate isomerase (TPI or TIM) catalyzes the reversible interconversion of DHAP and G3P. In step 6, G3P is converted to 1,3-bisphosphoglycerate (1,3-BPG) by glyceraldehyde 3-phosphate dehydrogenase (GAPDH). In step 7, phosphoglycerate kinase (PGK) catalyzes the reversible transfer of the phosphate group from 1,3-BPG to ADP generating 3-phosphoglycerate (3-PG) and ATP. In step 8, the conversion of 3-PG to 2-phosphoglycerate (2-PG) is catalyzed by phosphoglycerate mutase (PGM). In step 9, enolase (or phosphopyruvate hydratase) catalyzes the dehydration of 2-PG to form phosphoenolpyruvate (PEP). In step 10, pyruvate kinase (PK) catalyzes the transfer of the phosphate group from PEP to ADP, yielding pyruvate and ATP. In an acetyl-CoA metabolic pathway, acetyl-CoA synthetase (ACS) (or acetate : CoA ligase) catalyzes the interconversion between acetyl-CoA and acetate (Step 1′), aldehyde dehydrogenase (ALDH) reversibly catalyze the conversion of acetate into acetaldehyde (Step 2′) and alcohol dehydrogenase (ADH) facilitates the interconversion between aldehydes and alcohols (Step 3′). Cells with gray border lines in the upper rows represent differentially expressed unigenes in E8 compared to C and cells with green border lines in the lower rows represent differentially expressed unigenes in E24 compared to C. Relative levels of expression are showed by a color gradient from low (blue) to high (red)
